EC 4.2.1.169: 3-vinylbacteriochlorophyllide d 3(1)-hydratase

Reaction catalysed:
- a bacteriochlorophyllide d = a 3-vinylbacteriochlorophyllide d + H2O
Comments:
- This enzyme, found in green sulfur bacteria (Chlorobiaceae) and green flimentous bacteria (Chloroflexaceae), is involved in the biosynthesis of bacteriochlorophylls c, d and e.
- It acts it the direction of hydration, and the hydroxyl group that is formed is essential for the ability of the resulting bacteriochlorophylls to self-aggregate in the chlorosomes, unique light-harvesting antenna structures found in these organisms.
Class: Lyases (EC 4.-.-.-) > Carbon-oxygen lyases (EC 4.2.-.-) > Hydro-lyases (EC 4.2.1.-)
Rhea reactions: a bacteriochlorophyllide d = a 3-vinylbacteriochlorophyllide d + H2O (RHEA:49188)

Swiss-Prot proteins (1 in 1 organisms):
- Chlorobaculum tepidum (strain ATCC 49652 / DSM 12025 / NBRC 103806 / TLS) (Chlorobium tepidum): bchV (Q8KBL0)
